Organism: Homo sapiens
Source: miRTarBase
Content: experimentally tested microRNA to target interactions; genes are those of the organism named

Repressed targets with strong evidence (2):
- TPX2 (TPX2 microtubule nucleation factor): Luciferase reporter assay, Western blotting, Immunohistochemistry (IHC), qRT-PCR, Flow cytometry; PMID 32169806
- SDCBP (syndecan binding protein): Luciferase reporter assay, qRT-PCR, Western blot; PMID 27720715

Weak evidence from HITS-CLIP, PMID 19536157 (10):
C10orf71, CAVIN1, F9, GALNT10, HMBOX1, HSPA4, MTRF1L, RIOX2, TFRC, TRAPPC3L

Weak evidence from HITS-CLIP, PMID 21572407 (1):
GPR50

Weak evidence from HITS-CLIP, PMID 23313552 (2):
PBK, RPL22

Weak evidence from HITS-CLIP, PMID 23706177 (1):
- PLCXD1 (phosphatidylinositol specific phospholipase C X domain containing 1)

Weak evidence from HITS-CLIP, PMID 23824327 (45):
ATP2A2, SEPTIN9, SHROOM1, ANK3, RNF213, PTEN, CCDC77, ELK1, JAZF1, MAP3K9, IPCEF1, PLAAT5, ATP9A, CENPL, EMC1, DUSP6, GALNT17, MED24, ZDHHC7, KCNJ5-AS1, SP1, MPHOSPH8, LHFPL2, PAGR1, CACNG8,
NBPF14, GOSR2, NEXMIF, TMEM245, CHRFAM7A, SSR1, TNRC6C, KIF5C, AAK1, ZNF610, GID4, MLXIP, CDH2, CEP135, SPAG7, HSPA12B, UBE2H, CRY2, ZNF175, SLFN13

Weak evidence from HITS-CLIP, PMID 24906430 (3):
NFAM1 ZDHHC22 PKNOX1

Weak evidence from HITS-CLIP, PMID 27418678 (1):
TAT

Weak evidence from HITS-CLIP, PMID 28735896 (1):
ABCF1

Weak evidence from PAR-CLIP, PMID 20371350 (4):
DDX3X, INTS15, KLHL15, ZNF781

Weak evidence from PAR-CLIP, PMID 21572407 (15):
- AASDHPPT (aminoadipate-semialdehyde dehydrogenase-phosphopantetheinyl transferase)
- ADORA2B (adenosine A2b receptor)
- AKIRIN2 (akirin 2)
- ATAT1 (alpha tubulin acetyltransferase 1)
- ATG10 (autophagy related 10)
- CCNK (cyclin K)
- CD19 (CD19 molecule)
- CNEP1R1 (CTD nuclear envelope phosphatase 1 regulatory subunit 1)
- NBPF10 (NBPF member 10)
- OCLN (occludin)
- PLS1 (plastin 1)
- STRBP (spermatid perinuclear RNA binding protein)
- TWF1 (twinfilin actin binding protein 1)
- UBTF (upstream binding transcription factor)
- ZNF117 (zinc finger protein 117)

Weak evidence from PAR-CLIP, PMID 22012620 (12):
ATF3, BRWD3, CCDC169, DHX33, IGBP1, NRL, SACS, SNX29, STX7, TGIF2LX, ZNF134, ZYG11B

Weak evidence from PAR-CLIP, PMID 22100165 (5):
MXI1, SEMA4F, IFNA6, DRAXIN, MSH3

Weak evidence from PAR-CLIP, PMID 23446348 (6):
BRI3BP CRK MAN1A2 MMAB RAB11B RHOQ

Weak evidence from PAR-CLIP, PMID 23592263 (3):
EEPD1, SMC5, TXNDC5

Weak evidence from PAR-CLIP, PMID 24398324 (2):
UTP4, CCND1

Weak evidence from PAR-CLIP, PMID 26701625 (3):
KRT78 UHMK1 RNMT

Weak evidence from PAR-CLIP, PMID 27292025 (2):
PUS10, WASF2

microRNA: hsa-miR-216b-3p
